MNXR158498: Very-Long-Chain (3R)-3-Hydroxyacyl Coenzyme A Dehydratase

Reaction: 4 H(+) + (2E,17Z)-hexacosadienoyl-CoA + H2O = 3(S)-Hydroxy-Hexacosenoyl Coenzyme A
Mass and charge balanced.
Compounds:
- H(+) (MNXM1; mnx:PROTON), H, charge 1, SMILES [H+]
- (2E,17Z)-hexacosadienoyl-CoA (MNXM744593; chebi:232758), C47H78N7O17P3S, charge -4, SMILES CCCCCCCC/C=C\CCCCCCCCCCCCC/C=C/C(=O)SCCNC(=O)CCNC(=O)[C@H](O)C(C)(C)COP(=O)([O-])OP(=O)([O-])OC[C@H]1O[C@@H](N2C=NC3=C2N=CN=C3N)[C@H](O)[C@@H]1OP(=O)([O-])[O-]
- H2O (WATER; mnx:WATER), H2O, charge 0, SMILES [H]O[H]
- 3(S)-Hydroxy-Hexacosenoyl Coenzyme A (MNXM744536; biggM:M00715), C47H84N7O18P3S, charge 0, SMILES CCCCCCCCCCCCCCCCCCCCCCC/C(O)=C/C(=O)SCCNC(=O)CCNC(=O)[C@H](O)C(C)(C)COP(=O)(O)OP(=O)(O)OC[C@H]1O[C@@H](N2C=NC3=C(N)N=CN=C32)[C@H](O)[C@@H]1OP(=O)(O)O

The same reaction in each source database:
- BiGG HMR_2336 (Very-Long-Chain (3R)-3-Hydroxyacyl Coenzyme A Dehydratase): H2O H2O + Trans,Cis-2,17-Hexacosadienoyl Coenzyme A = 3(S)-Hydroxy-Hexacosenoyl Coenzyme A
- BiGG HMR_3327 (Enoyl Coenzyme A Hydratase): 3(S)-Hydroxy-Hexacosenoyl Coenzyme A = H2O H2O + Trans,Cis-2,17-Hexacosadienoyl Coenzyme A
